UBAP2L (Homo sapiens): relations recorded in PhosphoSitePlus

UBAP2L has its phosphorylation controlled by CDK1 [PMID 15302935, 15570572, 16964243, 18234856, 18491316, 18669648 and 40 more].